Regulog: NtrC - Burkholderia
Species: Burkholderia
Database: RegPrecise 3
Biological process: Nitrogen assimilation
Effector: Phosphorylated NtrB, signal histidine kinase
Regulator family: Fis
Regulator type: Transcription factor
Regulation mode: activator (repressor)
Genomes: Burkholderia mallei ATCC 23344 (8 genes); Burkholderia xenovorans LB400 (6 genes); Burkholderia vietnamiensis G4 (8 genes); Burkholderia pseudomallei K96243 (7 genes); Burkholderia cepacia AMMD (8 genes); Burkholderia phymatum STM815 (7 genes); Burkholderia sp. 383 (8 genes); Burkholderia glumae BGR1 (7 genes)
Most common sites: CGCACCACATCTGTGCC, CGCACTAAAGCGGTGCA, CGCACGCACACAGTGCT, CGCACCAGATCAGTGCT, AGCACCAAATTAGTGTT, TGCACAAATCTGGTGCG

Regulated gene orthologs, most conserved first:
- glnA (Glutamine synthetase type I (EC 6.3.1.2)): 8 of 8 genomes (BMA1743, Bxe_A1522, Bcep1808_2228, BPSL2318, Bamb_2186, Bphy_1481, Bcep18194_A5458, bglu_1g25000)
- ntrB (Nitrogen regulation protein NR(II) (EC 2.7.3.-)): 8 of 8 genomes (BMA1741, Bxe_A1523, Bcep1808_2227, BPSL2317, Bamb_2185, Bphy_1480, Bcep18194_A5457, bglu_1g24990)
- ntrC (Nitrogen regulation protein NR(I), Fis family): 8 of 8 genomes (BMA1740, Bxe_A1524, Bcep1808_2226, BPSL2316, Bamb_2184, Bphy_1479, Bcep18194_A5456, bglu_1g24980)
- nasD (Nitrite reductase, large subunit (EC 1.7.1.4)): 8 of 8 genomes (BMAA1086, Bxe_A2214, Bcep1808_5045, BPSS1243, Bamb_3936, Bphy_5659, Bcep18194_B1344, bglu_2g10020)
- nasE (Nitrite reductase, small subunit (EC 1.7.1.4)): 8 of 8 genomes (BMAA1085, Bxe_A2213, Bcep1808_5044, BPSS1242, Bamb_3935, Bphy_5660, Bcep18194_B1345, bglu_2g10030)
- nasBA (Assimilatory nitrate reductase, large and small subunits protein fusion (EC:1.7.99.4)): 8 of 8 genomes (BMAA1084, Bxe_A2212, Bcep1808_5043, BPSS1241, Bamb_3934, Bphy_5661, Bcep18194_B1346, bglu_2g10040)
- narK (Nitrate/nitrite antiporter): 7 of 8 genomes (BMAA1087, Bcep1808_5046, BPSS1244, Bamb_3937, Bphy_5658, Bcep18194_B1343, bglu_2g10010)
- amtB (Ammonia permease): 3 of 8 genomes (Bcep1808_1116, Bamb_1085, Bcep18194_A4310)
- ISBma2 (Transposase, IS4): 1 of 8 genomes (BMA1742)
